Caption: Reactions of amides 10 and 14, having different length tethers between the amide and alkyne units, with Tf2O and 2-IP. (a) The substrate with a trimethylene tether provides 13-maj and 13-minvia competitive [2 + 2] and [4 + 2] cycloadditions, respectively. (b) The substrate with a tetramethylene tether exclusively affords the 7/4 bicyclic iminium ion 15via the [2 + 2] pathway. (c) DFT* indicates that the competition leading to 13-majvs.13-min occurs in the initial bond forming events (cf.TS1E→Fvs.TS1H→I). *ωB97X-D/def2-SVP/SMD(DCM)11
Paper: Divergent reactivity of intramolecular cycloadditions of keteniminium ions with alkynes: [4+2] or [2+2]?†. Sangjun Lee, et al. Chem Sci. 2025 Jul 23;16(33). PMC12284810, F5
Pathway figure: Divergent reactivity of intramolecular cycloadditions of keteniminium ions with alkynes: [4+2] or [2+2]?†
